JWS Online model fan1


This model reproduces Figure 1A.

Apoptosis in virus infection dynamics models.

  • Ruili Fan
  • Yueping Dong
  • Gang Huang
  • Yasuhiro Takeuchi
J Biol Dyn 2014; 8 : 20-41
Abstract
In this paper, on the basis of the simplified two-dimensional virus infection dynamics model, we propose two extended models that aim at incorporating the influence of activation-induced apoptosis which directly affects the population of uninfected cells. The theoretical analysis shows that increasing apoptosis plays a positive role in control of virus infection. However, after being included the third population of cytotoxic T lymphocytes immune response in HIV-infected patients, it shows that depending on intensity of the apoptosis of healthy cells, the apoptosis can either promote or comfort the long-term evolution of HIV infection. Further, the discrete-time delay of apoptosis is incorporated into the pervious model. Stability switching occurs as the time delay in apoptosis increases. Numerical simulations are performed to illustrate the theoretical results and display the different impacts of a delay in apoptosis.

Compartments (id, dimensions, size)
default 1.0
Species (id, initial quantity, compartment)
x 2.5 default
y 1.0 default

Reactions (id, equation, then rate law)
v1 ∅ = x

lambda
v2 x = y

beta*x*y
v3 x = ∅

d*x
v4 y = ∅

a*y

Global parameters

Id Value
a 0.4
beta 0.2
d 0.02
lambda 0.2

Local parameters

Id Value Reaction

Assignment rules

Rate rules

Algebraic rules

Trigger Assignments